EC 2.5.1.47: cysteine synthase (BRENDA) (part 11 of 14)
Reaction: O-acetyl-L-serine + hydrogen sulfide = L-cysteine + acetate

Variants (continued):
- Y302A (loss of enzymic activity); Arabidopsis thaliana [Alvarez 2011]
- Y97F (decreased activity for synthesis of ureido-L-serine, increased activity for synthesis of L-cysteine); Streptomyces lavendulae [Uda 2015]
- Y97M (decreased activity for synthesis of ureido-L-serine, increased activity for synthesis of L-cysteine); Streptomyces lavendulae [Uda 2015]

Subunits:
- N-terminal amino acid sequence; Corynebacterium glutamicum [Wada 2004]
- OASS-B does not form a complex with Escherichia coli serine acetyltransferase (SAT, EC 2.3.1.30); Escherichia coli [Zhao 2006]
- a cysteine synthase complex is formed by association of serine O-acetyltransferase (SAT) and O-acetylserine sulfhydrylase (OASS). Biophysical examination cysteine synthase complex by gel filtration and sedimentation ultracentrifugation indicates that this assembly consists of a single serine O-trimer and three OASS dimers; Glycine max [Kumaran 2009]
- all isoforms, but particularly isoenzyme 2 can form cysteine synthetase complex with serine acetyltransferase, as revealed by polyclonal antibody studies; Spinacia oleracea [Zhu 1997]
- amino acid analysis, N-terminal amino acid is serine; Salmonella enterica subsp. enterica serovar Typhimurium [Becker 1969, Byrne 1988]
- amino acid analysis, one sulfhydryl group per subunit, essential for restoration of native subunit structure; Saccharomyces cerevisiae [Yamagata 1976b]
- amino acid composition; Xanthium pennsylvanicum, Enterobacter sp., Spinacia oleracea, Escherichia coli, Brassica juncea, Citrullus lanatus subsp. vulgaris, Pisum sativum, Allium tuberosum, Arabidopsis thaliana, Datura inoxia [Maruyama 1998, Yanase 1982a, Murakoshi 1985, Byrne 1988, Ikegami 1988a, Ikegami 1988b, Ikegami 1987, Yamaguchi 1995, Ikegami 1993, Hell 1994, Kuske 1994, Droux 1992, Rolland 1993]
- at least tetramer, equilibrium between aggregated and disintegrated cysteine synthetase complex can be shifted by various effectors, has consequences for enzyme function, model of structural-functional relationships; Salmonella enterica subsp. enterica serovar Typhimurium [Cook 1978]
- cysteine synthase complex contains 2 mol O-acetylserine sulfhydrylase per mol serine-O-transacetylase; Lysinibacillus sphaericus [Nagasawa 1985]
- in the complex between serine acetyltransferase and O-acetylserine sulfhydrolase, the C-terminal C10 peptide of serine acetyltransferase binds to the O-acetylserine sulfhydrolase homodimer in a 2:1 complex. Interaction between O-acetylserine sulfhydrolase and C10 peptide is tight over a range of temperature from 10°C to 35°C and NaCl concentrations from 0.02 M to 1.3 M. Binding displays negative cooperativity at higher temperatures, and the enthalpy of interaction has a significant temperature dependence. Hydrophobic interactions drive the formation of the O-acetylserine sulfhydrolase-C10 peptide complex; Arabidopsis thaliana [Kumaran 2007]
- isoenzyme 1', N-terminal amino acid sequence differs from those of enzymes one, two, and three; Spinacia oleracea [Yamaguchi 1998]
- isoenzymes have different cysteine and methionine content; Citrullus lanatus subsp. vulgaris [Ikegami 1988b]
- monomer is composed of 15 helices and 9 beta-strands, it consists of two domains A and B and has a phosphate ligand bound to each domain; Thermotoga maritima [Heine 2004]
- serine O-acetyltransferase and cysteine synthase form stable complexes containing two serine O-acetyltransferase trimers and two cysteine synthase dimers; Leishmania donovani [Singh 2016]
- serine acetyltransferase (SAT, EC 2.3.1.30) and O-acetylserine thiol lyase reversibly form the heterooligomeric Cys synthase complex. SAT from Arabidopsis thaliana expressed in tobacco interacts with endogenous tobacco OAS-TL; Nicotiana tabacum [Wirtz 2007]
- three-dimensional model of enzyme structure, catalytic sites; Salmonella enterica subsp. enterica serovar Typhimurium [Burkhard 1998]
- two dimeric enzyme molecules form complex with tetrameric serine acetyltransferase, complex does not dissociate during catalysis; Arabidopsis thaliana [Droux 1998]
- x * 31400, SDS-PAGE; Bacillus anthracis [Devi 2017]
- x * 33800, chloroplast isozyme OASTL, SDS-PAGE, x * 31900, cytosolic isozyme OASTL, SDS-PAGE; Chlorella sorokiniana [Salbitani 2014]
- x * 34290, calculated from sequence; Leucaena leucocephala [Harun-Ur-Rashid 2020]
- x * 34720, calculated from sequence and SDS-PAGE; Mimosa pudica [Harun-Ur-Rashid 2018]
- x * 35100, SDS-PAGE, recombinant protein; Oryza sativa Japonica Group [Wang 2020]
- x * 35600, calculated; Leishmania major [Fyfe 2012]
- x * 40000, recombinant His-tagged enzyme, SDS-PAGE, x * 34000, about, sequence calculation of untagged enzyme; Leucaena leucocephala [Yafuso 2014]
- x * 51200, calculated from sequence; Oryza sativa Japonica Group [Shen 2019]
- dimer; Salmonella enterica subsp. enterica serovar Typhimurium, Arabidopsis thaliana [Kredich 1971, Mino 2003a]
- dimer (1 * 32000 + 1 * 31200, isoenzyme 2, SDS-PAGE); Datura inoxia [Kuske 1994]
- dimer (2 * 26000, SDS-PAGE); Brassica juncea, Pisum sativum [Ikegami 1988a, Ikegami 1987]
- dimer (2 * 29000, SDS-PAGE); Salmonella enterica subsp. enterica serovar Typhimurium, Citrullus lanatus subsp. vulgaris [Nakamura 1984, Ikegami 1988b]
- dimer (2 * 32000, SDS-PAGE); Spinacia oleracea, Geobacillus stearothermophilus [Murakoshi 1985, Saavedra 2004]
- dimer (2 * 32000, isoenzymes 1 and 3, SDS-PAGE); Datura inoxia [Kuske 1994]
- dimer (2 * 32600, SDS-PAGE); Escherichia coli [Zhao 2006]
- dimer (2 * 33000, SDS-PAGE); Raphanus sativus [Tamura 1976]
- dimer (2 * 34000, SDS-PAGE); Salmonella enterica subsp. enterica serovar Typhimurium, Enterobacter sp., Spinacia oleracea, Thermus thermophilus, Geobacillus stearothermophilus [Becker 1969, Yanase 1982a, Yamaguchi 1995, Yamaguchi 1998, Mizuno 2002, Omura 2003]
- dimer (2 * 34500, SDS-PAGE); Corynebacterium glutamicum [Wada 2004]
- dimer (2 * 35000, SDS-PAGE); Capsicum annuum, Spinacia oleracea [Roemer 1992, Rolland 1996, Droux 1992, Rolland 1993]
- dimer (2 * 36000); Arabidopsis thaliana [Droux 1998]
- dimer (2 * 36000, isoenzyme 2, SDS-PAGE); Allium tuberosum [Ikegami 1993]
- dimer (2 * 40000, isoenzyme 1, SDS-PAGE); Allium tuberosum [Ikegami 1993]
- dimer (2 * 42000, SDS-PAGE); Aeropyrum pernix [Mino 2003a]
- dimer (2 * ?, determined by molecular replacement of crystal structure); Entamoeba histolytica [Chinthalapudi 2008]
- dimer (2 * or 3 * 36000, SDS-PAGE); Methanosarcina thermophila [Borup 2000b]
- dimer (crystallization data); Arabidopsis thaliana, Entamoeba histolytica [Bonner 2005, Chinthalapudi 2008]
- dimer (x * 34500, calculated from sequence, x * 38000, SDS-PAGE of His-tagged recombinant protein); Leishmania donovani [Singh 2016]
- dimer crystallization data; Aeropyrum pernix [Mino 2003b]
- homodimer (2 * 32893, calculated from amino acid sequence); Escherichia coli [Claus 2005]
- homodimer (gel filtration); Glycine max [Kumaran 2009]
- monomer (1 * 32000, SDS-PAGE, 1 * 34900, calculated); Lacticaseibacillus casei [Bogicevic 2012]
- tetramer (4 * 36000, SDS-PAGE); Streptomyces lavendulae [Uda 2013]
- tetramer (4 * 51000, SDS-PAGE, association does not require disulfide linkage); Saccharomyces cerevisiae [Yamagata 1976b]
- tetramer (both in solution and in a crystalline state, crystallization data); Streptomyces lavendulae [Uda 2015]
- trimer (3 or 2 * 36000, SDS-PAGE); Methanosarcina thermophila [Borup 2000b]
- x * 34000, calculated, x * 34000, SDS-PAGE; Glycine max [Chronis 2003]
- x * 57044, sequence calculation; Monascus purpureus [Liao 2014]

Molecular weight:
- 126000 Da (gel filtration); Streptomyces lavendulae [Uda 2013]
- 1390000 Da (cysteine synthetase complex, sedimentation equilibrium); Salmonella enterica subsp. enterica serovar Typhimurium [Cook 1978]
- 200000 Da (gel filtration); Saccharomyces cerevisiae [Yamagata 1976b]
- 26000 Da (2 * 26000, SDS-PAGE); Brassica juncea, Pisum sativum [Ikegami 1988a, Ikegami 1987]
- 29000 Da (2 * 29000, SDS-PAGE); Salmonella enterica subsp. enterica serovar Typhimurium, Citrullus lanatus subsp. vulgaris [Nakamura 1984, Ikegami 1988b]
- 300000 Da (bienzyme complex with serine acetyltransferase, gel filtration); Arabidopsis thaliana [Droux 1998]
- 309000 Da (cysteine synthetase complex, sedimentation equilibrium); Salmonella enterica subsp. enterica serovar Typhimurium [Kredich 1971]
- 310000 Da (cysteine synthetase complex, gel filtration); Spinacia oleracea [Droux 1992]
- 31200 Da (1 * 32000 + 1 * 31200, isoenzyme 2, SDS-PAGE); Datura inoxia [Kuske 1994]
- 31900 Da; Chlorella sorokiniana [Salbitani 2014]
- 32000 Da (1 * 32000 + 1 * 31200, isoenzyme 2, SDS-PAGE); Datura inoxia [Kuske 1994]
- 32000 Da (2 * 32000, SDS-PAGE); Spinacia oleracea, Geobacillus stearothermophilus [Murakoshi 1985, Saavedra 2004]
- 32000 Da (2 * 32000, isoenzymes 1 and 3, SDS-PAGE); Datura inoxia [Kuske 1994]
- 32000 Da (PAGE); Lacticaseibacillus casei [Bogicevic 2012]
- 32000 Da (SDS-PAGE); Acidithiobacillus ferrooxidans [Zheng 2009]
- 32000 Da (wild type and mutants, SDS-PAGE); Acidithiobacillus ferrooxidans ATCC 23270 [Zheng 2009]
- 32600 Da (2 * 32600, SDS-PAGE); Escherichia coli [Zhao 2006]
- 32893 Da (2 * 32893, calculated from amino acid sequence); Escherichia coli [Claus 2005]
- 33000 Da (2 * 33000, SDS-PAGE); Raphanus sativus [Tamura 1976]
- 33800 Da; Chlorella sorokiniana [Salbitani 2014]
- 34000 Da; Leucaena leucocephala [Yafuso 2014]
- 34000 Da (2 * 34000, SDS-PAGE); Salmonella enterica subsp. enterica serovar Typhimurium, Enterobacter sp., Spinacia oleracea, Thermus thermophilus, Geobacillus stearothermophilus [Becker 1969, Yanase 1982a, Yamaguchi 1995, Yamaguchi 1998, Mizuno 2002, Omura 2003]
- 34000 x * 34000, calculated, x * 34000, SDS-PAGE; Glycine max [Chronis 2003]
- 34500 Da (2 * 34500, SDS-PAGE); Corynebacterium glutamicum [Wada 2004]
- 34900 Da (1 * 32000, SDS-PAGE, 1 * 34900, calculated); Lacticaseibacillus casei [Bogicevic 2012]
- 35000 Da (2 * 35000, SDS-PAGE); Capsicum annuum, Spinacia oleracea [Roemer 1992, Rolland 1996, Droux 1992, Rolland 1993]
- 35000 Da (SDS-PAGE); Salmonella enterica subsp. enterica serovar Typhimurium [Ozaki 2008]
- 35600 Da (x * 35600, calculated); Leishmania major [Fyfe 2012]
- 36000 Da (2 * 36000); Arabidopsis thaliana [Droux 1998]
- 36000 Da (2 * 36000, isoenzyme 2, SDS-PAGE); Allium tuberosum [Ikegami 1993]
- 36000 Da (2 * or 3 * 36000, SDS-PAGE); Methanosarcina thermophila [Borup 2000b]
- 36000 Da (3 or 2 * 36000, SDS-PAGE); Methanosarcina thermophila [Borup 2000b]
- 36000 Da (4 * 36000, SDS-PAGE); Streptomyces lavendulae [Uda 2013]
- 40000 Da; Leucaena leucocephala [Yafuso 2014]
- 40000 Da (2 * 40000, isoenzyme 1, SDS-PAGE); Allium tuberosum [Ikegami 1993]
- 42000 Da (2 * 42000, SDS-PAGE); Aeropyrum pernix [Mino 2003a]
- 46000 Da (isoenzyme 2, gel filtration); Rhodocyclus tenuis [Hensel 1983]
- 50000 Da (isoenzyme 2, gel filtration); Allochromatium vinosum [Hensel 1981]
- 51000 Da (4 * 51000, SDS-PAGE, association does not require disulfide linkage); Saccharomyces cerevisiae [Yamagata 1976b]
- 52000 Da (gel filtration); Xanthium pennsylvanicum, Brassica juncea, Pisum sativum [Maruyama 1998, Ikegami 1988a, Ikegami 1987]
- 55000 Da (cysteine synthase B, gel filtration); Salmonella enterica subsp. enterica serovar Typhimurium [Nakamura 1984]
- 56000 Da (isoenzyme 1 and 2, gel filtration); Synechococcus sp. [Diessner 1981]
- 56000 Da (isoenzyme 1, gel filtration); Allochromatium vinosum [Hensel 1981]
- 57000 Da (isoenzyme 1, gel filtration); Rhodocyclus tenuis [Hensel 1983]
- 57044; Monascus purpureus [Liao 2014]
- 58000 Da (calculated from cDNA); Glycine max [Zhang 2008b]
- 58000 Da (gel filtration); Citrullus lanatus subsp. vulgaris [Ikegami 1988b]
- 59000 Da (one of two bands gel filtration); Penicillium chrysogenum [Ostergaard 1998]
- 60000 Da (calculated from cDNA); Glycine max [Zhang 2008b]
- 60000 Da (gel filtration); Spinacia oleracea [Murakoshi 1985]
- 63000 Da (all isoenzymes, gel filtration); Spinacia oleracea [Yamaguchi 1995]
- 63000 Da (isoenzymes one and three, gel filtration); Datura inoxia [Kuske 1994]
- 64000 Da (chloroplast enzyme, gel filtration); Spinacia oleracea [Rolland 1993]
- 64000 Da (gel filtration); Escherichia coli [Zhao 2006]
- 65000 Da (gel filtration); Geobacillus stearothermophilus [Saavedra 2004]
- 65000 Da (sedimentation equilibrium); Chlamydomonas reinhardtii [Leon 1953]
- 66000 Da (calculated from cDNA); Glycine max [Zhang 2008b]
- 66000 Da (gel filtration); Raphanus sativus [Tamura 1976]
- 67600 Da (calculated from cDNA); Glycine max [Kumaran 2009]
- 68000 Da (chloroplast enzyme, gel filtration); Spinacia oleracea [Droux 1992]
- 68000 Da (free enzyme, sedimentation equilibrium); Salmonella enterica subsp. enterica serovar Typhimurium [Kredich 1971, Becker 1969]
- 68000 Da (gel filtration); Enterobacter sp., Thermus thermophilus [Yanase 1982a, Mizuno 2002]
- 68000 Da (isoenzyme 1', gel filtration); Spinacia oleracea [Yamaguchi 1998]
- 68000 Da (one of two bands ,gel filtration); Penicillium chrysogenum [Ostergaard 1998]
- 70000 Da (gel filtration); Geobacillus stearothermophilus, Glycine max [Omura 2003, Kumaran 2009]
- 70580 Da (sedimentation equilibrium); Aeropyrum pernix [Mino 2003a]
- 70800 Da (gel filtration); Corynebacterium glutamicum [Wada 2004]
- 72000 Da (gel filtration); Leishmania donovani [Singh 2016]
- 73000 Da (isoenzyme 2, gel filtration); Allium tuberosum [Ikegami 1993]
- 74200 Da (sedimentation equilibrium ultracentrifugation); Glycine max [Kumaran 2009]
- 81000 Da (isoenzyme 1, gel filtration); Allium tuberosum [Ikegami 1993]
- 86000 Da (isoenzyme 2, gel filtration); Datura inoxia [Kuske 1994]
- 93000 Da (gel filtration); Methanosarcina thermophila [Borup 2000b]
- 96000 Da (wild type strain, low molecular weight enzyme, sedimentation equilibrium); Saccharomyces cerevisiae [Yamagata 1980]
- 99000 Da (Cys auxotroph strain, sedimentation equilibrium); Saccharomyces cerevisiae [Yamagata 1980]

pH optimum:
- 10.5; Lysinibacillus sphaericus [Nagasawa 1985]
- 6.5; Mimosa pudica [Harun-Ur-Rashid 2018]
- 6.7 (assay at); Escherichia coli [Nakamura 2015]
- 6.7 (sulfhydrylation of O-acetyl-L-serine); Aeropyrum pernix [Mino 2003a]
- 6.8 (phosphate buffer); Triticum aestivum [Ascano 1977]
- 7; Thermus thermophilus, Leucaena leucocephala [Mizuno 2002, Harun-Ur-Rashid 2020]
- 7 (assay at); Salmonella enterica subsp. enterica serovar Typhimurium, Escherichia coli, Microcystis aeruginosa [Guan 2009, Ozaki 2009, Lu 2014, Pieroni 2016]
- 7 (recombinant isoenzyme C); Arabidopsis sp. [Burandt 2002]
- 7.2; Salmonella enterica subsp. enterica serovar Typhimurium, Penicillium chrysogenum [Nakamura 1984, Ostergaard 1998]
- 7.2 (isoenzyme 1); Allochromatium vinosum [Hensel 1981]
- 7.2-9; Escherichia coli [Zhao 2006]
- 7.3-8.2 (isoenzyme 1); Rhodocyclus tenuis [Hensel 1983]
- 7.4 (assay at); Leishmania braziliensis [Romero 2015]
- 7.5; Paracoccus denitrificans, Synechococcus sp., Chlamydomonas reinhardtii, Leishmania donovani [Burnell 1977, Diessner 1981, Leon 1953, Singh 2016]
- 7.5 (assay at); Leucaena leucocephala, Entamoeba histolytica, Chlorella sorokiniana [Yafuso 2014, Mori 2015, Salbitani 2014]
- 7.5 (cysteine synthesis); Leucaena leucocephala [Harun-Ur-Rashid 2020]
- 7.5 (isoenzyme 1', lower than isoenzymes one, two, and three); Spinacia oleracea [Yamaguchi 1998]
- 7.6 (all isoenzymes); Datura inoxia [Kuske 1994]
- 7.7; Rhodocyclus tenuis [Hensel 1983]
- 7.8; [Chlorella] fusca [Krauss 1987]
- 7.8 (potassium phosphate buffer); Pisum sativum, Trifolium repens [Hock Ng 1978]
- 7.9; Lathyrus sativus, Lathyrus odoratus [Ikegami 1996]
- 8; Hordeum vulgare, Brassica juncea, Citrullus lanatus subsp. vulgaris, Spinacia oleracea, Geobacillus stearothermophilus [Rosichan 1983, Ikegami 1988a, Ikegami 1988b, Droux 1992, Omura 2003]
- 8 (Tris-HCl buffer); Triticum aestivum [Ascano 1977]
- 8 (assay at); Arabidopsis thaliana, Streptomyces lavendulae, Salmonella enterica subsp. enterica serovar Typhimurium, Haemophilus influenzae [Bermudez 2010, Uda 2013, Benoni 2016]
- 8 (broad optimum around); Spinacia oleracea [Yamaguchi 1995]
- 8 (recombinant isoenzyme A and B); Arabidopsis sp. [Burandt 2002]
- 8 (synthesis of mimosine, reaction of EC 2.5.1.52); Leucaena leucocephala [Harun-Ur-Rashid 2020]
- 8-9 (free enzyme); Escherichia coli [Mino 2000]
- 8.1-8.8 (synthesis of L-cystathionine); Aeropyrum pernix [Mino 2003a]
- 8.3; Spinacia oleracea [Murakoshi 1985]
- 8.4; Saccharomyces cerevisiae [Yamagata 1974]
- 8.5; Xanthium pennsylvanicum, Chlamydomonas reinhardtii [Maruyama 1998, Leon 1991]
- 9; Corynebacterium glutamicum, Oryza sativa Japonica Group [Wada 2004, Shen 2019]
- 9-11.5; Spinacia oleracea [Warrilow 2000]
- 9.5 (enzyme bound to serine acetyltransferase); Escherichia coli [Mino 2000]
- 9.75; Enterobacter sp. [Yanase 1982b]

References:
[Burnell 1977] Burnell, J.N.; Whatley, F.R. Sulphur metabolism in Paracoccus denitrificans. Purification, properties and regulation of serine transacetylase, O-acetylserine sulphydrylase and beta-cystathionase (1977), Biochim. Biophys. Acta, 481, 246-265.
[Maruyama 1998] Maruyama, A.; Ishizawa, K.; Takagi, T.; Esashi, Y. Cytosolic beta-cyanoalanine synthase activity attributed to cysteine synthases in cocklebur seeds. Purification and characterization of cytosolic cysteine synthases (1998), Plant Cell Physiol., 39, 671-680.
[Droux 1998] Droux, M.; Ruffet, M.L.; Douce, R.; Job, D. Interactions between serine acetyltransferase and O-acetylserine (thiol) lyase in higher plants. Structural and kinetic properties of the free and bound enzymes (1998), Eur. J. Biochem., 255, 235-245.
[Kredich 1971] Kredich, N.M.; Becker, M.A. Cysteine biosynthesis: serine transacetylase and O-acetylserine sulfhydrylase (1971), Methods Enzymol., 17 B, 459-470.
[Becker 1969] Becker, M.A.; Kredich, N.M.; Tomkins, G.M. The purification and characterization of O-acetylserine sulfhydrylase-A from Salmonella typhimurium (1969), J. Biol. Chem., 244, 2418-2427.
[Yamagata 1974] Yamagata, S.; Takeshima, K.; Naiki, N. Evidence for the identity of O-acetylserine sulfhydrylase with O-acetylhomoserine sulfhydrylase in yeast (1974), J. Biochem., 75, 1221-1229.
[Tamura 1976] Tamura, G.; Iwasawa, T.; Masada, M.; Fukushima, K. Some properties of cysteine synthase from radish roots (1976), Agric. Biol. Chem., 40, 637-638.
[Yamagata 1976b] Yamagata, S. O-Acetylserine and O-acetylhomoserine sulfhydrylase of yeast. Subunit structure (1976), J. Biochem., 80, 787-797.
[Ascano 1977] Ascano, A.; Nicholas, D.J.D. Purification and properties of O-acetyl-L-serine sulphhydrolase from wheat leaves (1977), Phytochemistry, 16, 889-893.
[Hock Ng 1978] Hock Ng, B.; Anderson, J.W. Chloroplast cysteine synthases of Trifolium repens and Pisum sativum (1978), Biochemistry, 17, 879-885.
[Cook 1978] Cook, P.F.; Wedding, R.T. Cysteine synthetase from Salmonella typhimurium LT-2. Aggregation, kinetic behavior, and effect of modifiers (1978), J. Biol. Chem., 253, 7874-7879.
[Yamagata 1980] Yamagata, S. Occurrence of low molecular weight O-acetylserine sulfhydrylase in the yeast Saccharomyces cerevisiae (1980), J. Biochem., 88, 1419-1423.
[Diessner 1981] Diessner, W.; Schmidt, A. Isoenzymes of cysteine synthase in the cyanobacterium Synechococcus 6301 (1981), Z. Pflanzenphysiol., 102, 57-68.
[Hensel 1981] Hensel, G.; Trueper, H.G. O-acetylserine sulfhydrylase and S-sulfocysteine synthase activities of Chromatium vinosum (1981), Arch. Microbiol., 130, 228-233.
[Yanase 1982a] Yanase, H.; Sakai, T.; Tonumura, K. Purification and crystallization of a beta-cyanoalanine-forming enzyme from Enterobacter sp. 10-1 (1982), Agric. Biol. Chem., 46, 355-361.
[Yanase 1982b] Yanase, H.; Sakai, T.; Tonomura, K. Some properties of a beta-cyanoalanine-forming enzyme of Enterobacter sp. 10-1 (1982), Agric. Biol. Chem., 46, 363-369.
[Hensel 1983] Hensel, G.; Trueper, H.G. O-Acetylserine sulfhydrylase and S-sulfocysteine synthase activities of Rhodospirillum tenue (1983), Arch. Microbiol., 134, 227-232.
[Rosichan 1983] Rosichan, J.L.; Blake, N.; Stallard, R.; Owais, W.M.; Kleinhofs, A.; Nilan, R.A. O-acetylserine (thiol)-lyase from barley converts sodium azide to a mutagenic metabolite (1983), Biochim. Biophys. Acta, 748, 367-373.
[Nakamura 1984] Nakamura, T.; Iwahashi, A.; Eguchi, Y. Enzymatic proof for the identity of the S-sulfocysteine synthase and cysteine synthase B of Salmonella typhimurium (1984), J. Bacteriol., 158, 1122-1127.
[Nagasawa 1985] Nagasawa, T.; Dhillon, G.S.; Ishii, T.; Yamada, H. Enzymatic synthesis of L-cysteine by O-acetylserine sulfhydrylase of 3-chloro-L-alanine resistant Bacillus sphaericus L-118 (1985), J. Bacteriol., 2, 365-367.
[Murakoshi 1985] Murakoshi, I.; Ikegami, F.; Kaneko, M. Purification and properties of cysteine synthase from Spinacia oleracea (1985), Phytochemistry, 24, 1907-1911.
[Byrne 1988] Byrne, C.R.; Monroe, R.S.; Ward, K.A.; Kredich, N.M. DNA sequences of the cysK regions of Salmonella typhimurium and Escherichia coli and linkage of the cysK regions to ptsH (1988), J. Bacteriol., 170, 3150-3157.
[Ikegami 1988a] Ikegami, F.; Kaneko, M.; Kobori, M.; Murakoshi, I. Purification and characterization of cysteine synthase from Brassica juncea (1988), Phytochemistry, 27, 3379-3383.
[Ikegami 1988b] Ikegami, F.; Kaneko, M.; Kamiyama, H.; Murakoshi, I. Purification and characterization of cysteine synthases from Citrullus vulgaris (1988), Phytochemistry, 27, 697-701.
[Ikegami 1987] Ikegami, F.; Kaneko, M.; Lambein, F.; Kuo, Y.H.; Murakoshi, I. Difference between uracilylalanine synthases and cysteine synthases in Pisum sativum (1987), Phytochemistry, 26, 2699-2704.
[Leon 1953] Leon, J.; Romero, L.C.; Galvan, F.; Vega, J.M. Purification and physicochemical characterization of O-acetyl-L-serine sulfhydrylase from Chlamydomonas reinhardtii (1953), Plant Sci., 53, 93-99.
[Krauss 1987] Krauss, F.; Schmidt, A. Sulfur sources for growth of Chlorella fusca and their influence on key enzymes of sulfur metabolism (1987), J. Gen. Microbiol., 133, 1209-1319.
[Ostergaard 1998] Ostergaard, S.; Theilgaard, H.B.A.; Nielsen, J. Identification and purification of O-acetyl-L-serine sulphhydrylase in Penicillium chrysogenum (1998), Appl. Microbiol. Biotechnol., 50, 663-668.
[Yamaguchi 1995] Yamaguchi, T.; Masada, M. Comparative studies on cysteine synthase isozymes from spinach leaves (1995), Biochim. Biophys. Acta, 1251, 91-98.
[Ikegami 1993] Ikegami, F.; Itagaki, S.; Murakoshi, I. Purification and characterization of two forms of cysteine synthase from Allium tuberosum (1993), Phytochemistry, 32, 31-34.
[Leon 1991] Leon, J.; Vega, J.M. Separation and regulatory properties of O-acetyl-L-serine sulfhydrylase isoenzymes from Chlamydomonas reinhardtii (1991), Plant Physiol. Biochem., 29, 595-599.
[Roemer 1992] Roemer, S.; d'Harlingue, A.; Camara, B.; Schantz, R.; Kuntz, M. Cysteine synthase from Capsicum annuum chromoplasts. Characterization and cDNA cloning of an up-regulated enzyme during fruit development (1992), J. Biol. Chem., 267, 17966-17970.
[Hell 1994] Hell, R.; Bork, C.; Bogdanova, N.; Frolov, I.; Hauschild, R. Isolation and characterization of two cDNAs encoding for compartment specific isoforms of O-acetylserine (thiol) lyase from Arabidopsis thaliana (1994), FEBS Lett., 351, 257-262.
[Kuske 1994] Kuske, C.R.; Ticknor, L.O.; Guzman, E.; Gurley, L.R.; Valdez, J.G.; Thompson, M.E.; Jackson, P.J. Purification and characterization of O-acetylserine sulfhydrylase isoenzymes from Datura innoxia (1994), J. Biol. Chem., 269, 6223-6232.
[Rolland 1996] Rolland, N.; Ruffet, M.L.; Job, D.; Douce, R.; Droux, M. Spinach chloroplast 0-acetylserine (thiol)-lyase exhibits two catalytically non-equivalent pyridoxal-5 -phosphate-containing active sites (1996), Eur. J. Biochem., 236, 272-282.
[Burkhard 1998] Burkhard, P.; Rao, G.S.J.; Hohenester, E.; Schnackerz, K.D.; Cook, P.F.; Jansonius, J.N. Three-dimensional structure of O-acetylserine sulfhydrylase from Salmonella typhimurium (1998), J. Mol. Biol., 283, 121-133.
[Yamaguchi 1998] Yamaguchi, T.; Zhu, X.; Masada, M. Purification and characterization of a novel cysteine synthase isozyme from spinach hydrated seeds (1998), Biosci. Biotechnol. Biochem., 62, 501-507.
[Zhu 1997] Zhu, X.; Yamaguchi, T.; Masada, M. Complexes of serine acetyltransferase and isoenzymes of cysteine synthase in spinach leaves (1997), Biosci. Biotechnol. Biochem., 62, 947-952.
[Droux 1992] Droux, M.; Martin, J.; Sajus, P.; Douce, R. Purification and characterization of O-acetylserine (thiol) lyase from spinach chloroplasts (1992), Arch. Biochem. Biophys., 295, 379-390.
[Rolland 1993] Rolland, N.; Droux, M.; Lebrun, M.; Douce, R. O-acetylserine(thiol)lyase from spinach (Spinacia oleracea L.) leaf: cDNA cloning, characterization, and overexpression in Escherichia coli of the chloroplast isoform (1993), Arch. Biochem. Biophys., 300, 213-222.
[Ikegami 1996] Ikegami, F.; Kamiya, M.; Kuo, Y.H.; Lambein, F.; Murakoshi, I. Enzymatic synthesis of two isoxazolylalanine isomers by cysteine synthases in Lathyrus species (1996), Biol. Pharm. Bull., 19, 1214-1215.
[Warrilow 2000] Warrilow, A.G.S.; Hawkesford, M.J. Cysteine synthase (O-acetylserine (thiol) lyase) substrate specificities classify the mitochondrial isoform as a cyanoalanine synthase (2000), J. Exp. Bot., 51, 985-993.
[Mino 2000] Mino, K.; Yamanoue, T.; Sakiyama, T.; Eisaki, N.; Matsuyama, A.; Nakanishi, K. Effects of bienzyme complex formation of cysteine synthetase from Escherichia coli on some properties and kinetics (2000), Biosci. Biotechnol. Biochem., 64, 1628-1640.
[Mizuno 2002] Mizuno, Y.; Miyashita, Y.; Yamagata, S.; Iwama, T.; Akamatsu, T. Cysteine synthase of an extremely thermophilic bacterium, Thermus thermophilus HB8 (2002), Biosci. Biotechnol. Biochem., 66, 549-557.
[Mino 2003a] Mino, K.; Ishikawa, K. Characterization of a novel thermostable O-acetylserine sulfhydrylase from Aeropyrum pernix K1 (2003), J. Bacteriol., 185, 2277-2284.
[Borup 2000b] Borup, B.; Ferry, J.G. O-Acetylserine sulfhydrylase from Methanosarcina thermophila (2000), J. Bacteriol., 182, 45-50.
[Burandt 2002] Burandt, P.; Schmidt, A.; Papenbrock, J. Three O-acetyl-L-serine(thiol)lyase isoenzymes from Arabidopsis catalyse cysteine synthesis and cysteine desulfuration at different pH values (2002), J. Plant Physiol., 159, 111-119.
[Omura 2003] Omura, H.; Kuroda, M.; Kobayashi, M.; Shimizu, S.; Yoshida, T.; Nagasawa, T. Purification, characterization and gene cloning of thermostable O-acetyl-L-serine sulfhydrylase forming b-cyano-L-alanine (2003), J. Biosci. Bioeng., 95, 470-475.
[Mino 2003b] Mino, K.; Oda, Y.; Ataka, M.; Ishikawa, K. Crystallization and preliminary X-ray diffraction analysis of O-acetylserine sulfhydrylase from Aeropyrum pernix K1 (2003), Acta Crystallogr. Sect. D, 59, 338-340.
[Claus 2005] Claus, M.T.; Zocher, G.E.; Maier, T.H.; Schulz, G.E. Structure of the O-acetylserine sulfhydrylase isoenzyme CysM from Escherichia coli (2005), Biochemistry, 44, 8620-8626.
[Saavedra 2004] Saavedra, C.P.; Encinas, M.V.; Araya, M.A.; Perez, J.M.; Tantalean, J.C.; Fuentes, D.E.; Calderon, I.L.; Pichuantes, S.E.; Vasquez, C.C. Biochemical characterization of a thermostable cysteine synthase from Geobacillus stearothermophilus V (2004), Biochimie, 86, 481-485.
[Wada 2004] Wada, M.; Awano, N.; Yamazawa, H.; Takagi, H.; Nakamori, S. Purification and characterization of O-acetylserine sulfhydrylase of Corynebacterium glutamicum (2004), Biosci. Biotechnol. Biochem., 68, 1581-1583.
[Chronis 2003] Chronis, D.; Krishnan, H.B. Sulfur assimilation in soybean: molecular cloning and characterization of O-acetylserine (thiol) lyase (cysteine synthase) (2003), Crop Sci., 43, 1819-1827.
[Bonner 2005] Bonner, E.R.; Cahoon, R.E.; Knapke, S.M.; Jez, J.M. Molecular basis of cysteine biosynthesis in plants: Structural and functional analysis of O-acetylserine sulfhydrylase from Arabidopsis thaliana (2005), J. Biol. Chem., 280, 38803-38813.
[Heine 2004] Heine, A.; Canaves, J.M.; Von Delft, F.; Brinen, L.S.; Dai, X.; Deacon, A.M.; Elsliger, M.A.; Eshaghi, S.; Floyd, R.; Godzik, A.; Grittini, C.; Grzechnik, S.K.; Guda, C.; Jaroszewski, L.; Karlak, C.; Klock, H.E.; Koesema, E.; Kovarik, J.S.; Kreusch, A.; Kuhn, P.; Lesley, S.A.; McMullan, D.; McPhillips, T.M.; Miller, M.A.; Miller, M.D.; Morse, A.; Moy, K.; Ouyang, J.; Page, R.; Robb, A.; Rodrigues, K.; Schwarzenbacher, R.; Selby, T.L.; Spraggon, G.; Stevens, R.C.; Van Den Bedem, H.; Velasquez, J.; Vincent, J.; Wang, X.; West, B.; Wolf, G.; Hodgson, K.O.; Wooley, J.; Wilson, I.A. Crystal structure of O-acetylserine sulfhydrylase (TM0665) from Thermotoga maritima at 1.8 A resolution (2004), Proteins Struct. Funct. Bioinform., 56, 387-391.
[Kumaran 2007] Kumaran, S.; Jez, J.M. Thermodynamics of the interaction between O-acetylserine sulfhydrylase and the C-terminus of serine acetyltransferase (2007), Biochemistry, 46, 5586-5594.
[Wirtz 2007] Wirtz, M.; Hell, R. Dominant-negative modification reveals the regulatory function of the multimeric cysteine synthase protein complex in transgenic tobacco (2007), Plant Cell, 19, 625-639.
[Zhao 2006] Zhao, C.; Kumada, Y.; Imanaka, H.; Imamura, K.; Nakanishi, K. Cloning, overexpression, purification, and characterization of O-acetylserine sulfhydrylase-B from Escherichia coli (2006), Protein Expr. Purif., 47, 607-613.
[Chinthalapudi 2008] Chinthalapudi, K.; Kumar, M.; Kumar, S.; Jain, S.; Alam, N.; Gourinath, S. Crystal structure of native O-acetyl-serine sulfhydrylase from Entamoeba histolytica and its complex with cysteine: structural evidence for cysteine binding and lack of interactions with serine acetyl transferase (2008), Proteins, 72, 1222-1232.
[Guan 2009] Guan, R.; Nimmo, S.A.; Schnackerz, K.D.; Cook, P.F. (31)P NMR studies of O-acetylserine sulfhydrylase-B from Salmonella typhimurium (2009), Arch. Biochem. Biophys., 487, 85-90.
[Zheng 2009] Zheng, C.; Nie, L.; Qian, L.; Wang, Z.; Liu, G.; Liu, J. K30, H150, and H168 Are Essential Residues for Coordinating Pyridoxal 5-Phosphate of O-Acetylserine Sulfhydrylase from Acidithiobacillus ferrooxidans (2009), Curr. Microbiol., 60, 461-465.
[Ozaki 2009] Ozaki, S.; Nakahara, A.; Sakaguchi, C. Mutagenesis of Gln-142 and Phe-143 of O-acetylserine sulfhydrylase (2009), J. Biochem. Mol. Biol. Biophys., 4, 117-124.
[Kumaran 2009] Kumaran, S.; Yi, H.; Krishnan, H.B.; Jez, J.M. Assembly of the cysteine synthase complex and the regulatory role of protein-protein interactions (2009), J. Biol. Chem., 284, 10268-10275.
[Bermudez 2010] Bermudez, M.A.; Paez-Ochoa, M.A.; Gotor, C.; Romero, L.C. Arabidopsis S-sulfocysteine synthase activity is essential for chloroplast function and long-day light-dependent redox control (2010), Plant Cell, 22, 403-416.
[Zhang 2008b] Zhang, C.; Meng, Q.; Zhang, M.; Huang, F.; Gai, J.; Yu, D. Characterization of O-acetylserine(thiol)lyase-encoding genes reveals their distinct but cooperative expression in cysteine synthesis of soybean [Glycine max (L.) Merr.] (2008), Plant Mol. Biol. Rep., 26, 277-291.
[Ozaki 2008] Ozaki, S.; Yoshiya, M. Mutagenesis of arginine-186 located on a helix interacting with pyridoxal 5'-phosphate in O-acetylserine sulfhydrylase (2008), Asian J. Biochem., 3, 351-358.
[Fyfe 2012] Fyfe, P.K.; Westrop, G.D.; Ramos, T.; Mueller, S.; Coombs, G.H.; Hunter, W.N. Structure of Leishmania major cysteine synthase (2012), Acta Crystallogr. Sect. F, 68, 738-743.
[Uda 2013] Uda, N.; Matoba, Y.; Kumagai, T.; Oda, K.; Noda, M.; Sugiyama, M . Establishment of an in vitro D-cycloserine-synthesizing system by using O-ureido-L-serine synthase and D-cycloserine synthetase found in the biosynthetic pathway (2013), Antimicrob. Agents Chemother., 57, 2603-2612.
[Bogicevic 2012] Bogicevic, B.; Berthoud, H.; Portmann, R.; Meile, L.; Irmler, S. CysK from Lactobacillus casei encodes a protein with O-acetylserine sulfhydrylase and cysteine desulfurization activity (2012), Appl. Microbiol. Biotechnol., 94, 1209-1220.
[Alvarez 2011] Alvarez, C.; Lozano-Juste, J.; Romero, L.C.; Garcia, I.; Gotor, C.; Leon, J. Inhibition of Arabidopsis O-acetylserine(thiol)lyase A1 by tyrosine nitration (2011), J. Biol. Chem., 286, 578-586.
[Liao 2014] Liao, N.; Yao, J.; Li, H. Identification and bioinformatics analysis of cysteine synthase from the filamentous fungus, Monascus purpureus (2014), AIDS Res. Hum. Retroviruses, 522-524, 272-275.
[Romero 2015] Romero, I.; Tellez, J.; Romanha, A.J.; Steindel, M.; Grisard, E.C. Upregulation of cysteine synthase and cystathionine beta-synthase contributes to Leishmania braziliensis survival under oxidative stress (2015), Antimicrob. Agents Chemother., 59, 4770-4781.
[Yafuso 2014] Yafuso, J.T.; Negi, V.S.; Bingham, J.P.; Borthakur, D. An O-acetylserine (thiol) lyase from Leucaena leucocephala is a cysteine synthase but not a mimosine synthase (2014), Appl. Biochem. Biotechnol., 173, 1157-1168.
[Lu 2014] Lu, M.; Xu, B.Y.; Zhou, K.; Cheng, W.; Jiang, Y.L.; Chen, Y.; Zhou, C.Z. Structural and biochemical analyses of Microcystis aeruginosa O-acetylserine sulfhydrylases reveal a negative feedback regulation of cysteine biosynthesis (2014), Biochim. Biophys. Acta, 1844, 308-315.
[Nakamura 2015] Nakamura, T.; Asai, S.; Nakata, K.; Kunimoto, K.; Oguri, M.; Ishikawa, K. Thermostability and reactivity in organic solvent of O-phospho-L-serine sulfhydrylase from hyperthermophilic archaeon Aeropyrum pernix K1 (2015), Biosci. Biotechnol. Biochem., 79, 1280-1286.
[Uda 2015] Uda, N.; Matoba, Y.; Oda, K.; Kumagai, T.; Sugiyama, M. The structural and mutational analyses of O-ureido-L-serine synthase necessary for D-cycloserine biosynthesis (2015), FEBS J., 282, 3929-3944.
[Benoni 2016] Benoni, R.; Pertinhez, T.A.; Spyrakis, F.; Davalli, S.; Pellegrino, S.; Paredi, G.; Pezzotti, A.; Bettati, S.; Campanini, B.; Mozzarelli, A. Structural insight into the interaction of O-acetylserine sulfhydrylase with competitive, peptidic inhibitors by saturation transfer difference-NMR (2016), FEBS Lett., 590, 943-953.
[Mori 2015] Mori, M.; Jeelani, G.; Masuda, Y.; Sakai, K.; Tsukui, K.; Waluyo, D.; Tarwadi, D.; Watanabe, Y.; Nonaka, K.; Matsumoto, A.; Omura, S.; Nozaki, T.; Shiomi, K. Identification of natural inhibitors of Entamoeba histolytica cysteine synthase from microbial secondary metabolites (2015), Front. Microbiol., 6, 962.
[Pieroni 2016] Pieroni, M.; Annunziato, G.; Beato, C.; Wouters, R.; Benoni, R.; Campanini, B.; Pertinhez, T.A.; Bettati, S.; Mozzarelli, A.; Costantino, G. Rational design, synthesis, and preliminary structure-activity relationships of alpha-substituted-2-phenylcyclopropane carboxylic acids as inhibitors of Salmonella typhimurium O-acetylserine sulfhydrylase (2016), J. Med. Chem., 59, 2567-2578.
[Salbitani 2014] Salbitani, G.; Wirtz, M.; Hell, R.; Carfagna, S. Affinity purification of O-acetylserine(thiol)lyase from Chlorella sorokiniana by recombinant proteins from Arabidopsis thaliana (2014), Metabolites, 4, 629-639.
[Devi 2017] Devi, S.; Abdul Rehman, S.A.; Tarique, K.F.; Gourinath, S. Structural characterization and functional analysis of cystathionine beta-synthase an enzyme involved in the reverse transsulfuration pathway of Bacillus anthracis (2017), FEBS J., 284, 3862-3880 .
[Singh 2016] Singh, K.; Singh, K.P.; Equbal, A.; Suman, S.S.; Zaidi, A.; Garg, G.; Pandey, K.; Das, P.; Ali, V. Interaction between cysteine synthase and serine O-acetyltransferase proteins and their stage specific expression in Leishmania donovani (2016), Biochimie, 131, 29-44 .
[Wang 2020] Wang, C.; Zheng, L.; Tang, Z.; Sun, S.; Ma, J.F.; Huang, X.Y.; Zhao, F.J. OASTL-A1 functions as a cytosolic cysteine synthase and affects arsenic tolerance in rice (2020), J. Exp. Bot., 71, 3678-3689 .
[Harun-Ur-Rashid 2018] Harun-Ur-Rashid, M.H.; Iwasaki, H.; Oogai, S.; Fukuta, M.; Parveen, S.; Hossain, M.A.; Anai, T.; Oku, H. Molecular characterization of cytosolic cysteine synthase in Mimosa pudica (2018), J. Plant Res., 131, 319-329 .
[Harun-Ur-Rashid 2020] Harun-Ur-Rashid, M.; Oogai, S.; Parveen, S.; Inafuku, M.; Iwasaki, H.; Fukuta, M.; Amzad Hossain, M.; Oku, H. Molecular cloning of putative chloroplastic cysteine synthase in Leucaena leucocephala (2020), J. Plant Res., 133, 95-108 .
[Shen 2019] Shen, J.; Su, Y.; Zhou, C.; Zhang, F.; Zhou, H.; Liu, X.; Wu, D.; Yin, X.; Xie, Y.; Yuan, X. A putative rice l-cysteine desulfhydrase encodes a true L-cysteine synthase that regulates plant cadmium tolerance (2019), Plant Growth Regul., 89, 217-226 .